# amlodipine
Type: synthetic organic, approved drug

Targets:
- Cav1.2 (gating inhibitor; pIC50 9.3; rabbit; PMID 8388295)
- Cav1.3 [CACNA1D] (gating inhibitor, inhibition; pIC50 7.2; human; PMID 19029287)
- P2X4 [P2RX4] (allosteric modulator, negative; human; PMID 35335209)